Organism: Homo sapiens
Source: HTRIdb
Content: experimentally verified transcription factor binding to human genes, grouped by technique and paper

Chromatin Immunoprecipitation, PMID 19340300 (1):
- CDKN2A (cyclin dependent kinase inhibitor 2A)

Transcription factor: ZNF135 (zinc finger protein 135)
